Organism: Homo sapiens

Regulation collected from pathway and interaction resources:
Binding partners, no direction known: ATXN1 [IntAct, Lit-BM-17; PMID 16713569, 32814053]

Intercellular roles and location: cell surface, intracellular, plasma membrane, receptor, transmembrane

Target: SLC51A
Identifier: Q86UW1
Protein name: Organic solute transporter subunit alpha